Organism: Homo sapiens

Regulation collected from pathway and interaction resources:
AR (Androgen receptor) regulates transcription of [this gene product] [HTRIdb; PMID 20610535]
FOXP3 (Forkhead box protein P3) regulates transcription of [this gene product] [HTRIdb; PMID 20554955]
Binding partners, no direction known: MAGEA6 [HuRI, IntAct; PMID 25416956, 32296183]

Intercellular roles and location: ecm, extracellular, intracellular, secreted

Target: GFOD1
Identifier: Q9NXC2
Protein name: Glucose-fructose oxidoreductase domain-containing protein 1